Relations of Homo sapiens GPSM3 in PhosphoSitePlus, through Pathway Commons

GPSM3 has its phosphorylation controlled by GSK3A [PMID 20058876, 20166139, 22115753, 22424773, 22617229, 22843681 and 8 more].